Pathway: L-leucine biosynthesis
Organism: Pyrobaculum islandicum (strain DSM 4184 / JCM 9189 / GEO3)

Class: Amino-acid biosynthesis

Sub-pathway: L-leucine from 3-methyl-2-oxobutanoate
Step 2 of 4: 3-isopropylmalate dehydratase large subunit, gene leuC (Pisl_1806), UniProt A1RVH3, EC 4.2.1.33
  (2R,3S)-3-isopropylmalate = (2S)-2-isopropylmalate [RHEA:32287]
  Cofactors: [4Fe-4S] cluster
  Evidence for the pathway: by sequence model
Step 2 of 4: 3-isopropylmalate dehydratase small subunit, gene leuD (Pisl_1813), UniProt A1RVI0, EC 4.2.1.33
  (2R,3S)-3-isopropylmalate = (2S)-2-isopropylmalate [RHEA:32287]
  Function: Catalyzes the isomerization between 2-isopropylmalate and 3-isopropylmalate, via the formation of 2-isopropylmaleate.
  Evidence for the pathway: by sequence model
